Organism: Homo sapiens
Source: CORUM
Purification: anti bait coimmunoprecipitation
Reference: PMID 9150134

Subunits (3):
- HDAC2 (histone deacetylase 2): Histone deacetylase 2
- SIN3A (SIN3 transcription regulator family member A): Paired amphipathic helix protein Sin3a
- HDAC1 (histone deacetylase 1): Histone deacetylase 1

Complex: mSin3A-HDAC1-HDAC2 complex
Functions: nucleus; DNA topological change; protein deacetylation; negative regulation of DNA-templated transcription; chromosome organization
